RHEA:13729: FAD-AMP lyase (cyclizing)

Enzyme classification: EC 4.6.1.15, FAD-AMP lyase (cyclizing)
Equation: FAD = riboflavin cyclic-4',5'-phosphate + AMP + H(+)
Participants:
- FAD [FAD(3−)]: CHEBI:57692; formula C27H30N9O15P2, charge -3; SMILES Cc1cc2nc3c(=O)[n-]c(=O)nc-3n(C[C@H](O)[C@H](O)[C@H](O)COP(=O)([O-])OP(=O)([O-])OC[C@H]3O[C@@H](n4cnc5c(N)ncnc54)[C@H](O)[C@@H]3O)c2cc1C
- riboflavin cyclic-4',5'-phosphate [riboflavin cyclic 4',5'-phosphate(2−)]: CHEBI:76202; formula C17H17N4O8P, charge -2; SMILES Cc1cc2nc3c(=O)[n-]c(=O)nc-3n(C[C@H](O)[C@H](O)[C@H]3COP(=O)([O-])O3)c2cc1C
- AMP [adenosine 5'-monophosphate(2−)]: CHEBI:456215; formula C10H12N5O7P, charge -2; SMILES Nc1ncnc2c1ncn2[C@@H]1O[C@H](COP(=O)([O-])[O-])[C@@H](O)[C@H]1O
- H(+) [hydron]: CHEBI:15378; formula H, charge 1; SMILES [H+]
Reaction SMILES (left to right): CC1=CC2=C(C=C1C)N(C[C@H](O)[C@H](O)[C@H](O)COP(=O)([O-])OP(=O)([O-])OC[C@H]1O[C@@H](N3C=NC4=C3N=CN=C4N)[C@H](O)[C@@H]1O)C1=NC(=O)[N-]C(=O)C1=N2>>CC1=CC2=C(C=C1C)N(C[C@H](O)[C@H](O)[C@H]1COP(=O)([O-])O1)C1=NC(=O)[N-]C(=O)C1=N2.NC1=NC=NC2=C1N=CN2[C@@H]1O[C@H](COP(=O)([O-])[O-])[C@@H](O)[C@H]1O.[H+]
Status: approved, chemically balanced.
Gene Ontology function: GO:0034012 FAD-AMP lyase (cyclizing) activity
Cross-references: KEGG R07636; MetaCyc RXN-11695

Enzymes curated in Swiss-Prot (5 proteins, 5 organisms):
- Homo sapiens (Human): TKFC, Triokinase/FMN cyclase (Q3LXA3; experimental; PMID:4688871)
- Sus scrofa (Pig): TKFC, Triokinase/FMN cyclase (F1RKQ4; experimental; PMID:7831203)
- Bos taurus (Bovine): TKFC, Triokinase/FMN cyclase (Q58DK4)
- Mus musculus (Mouse): Tkfc, Triokinase/FMN cyclase (Q8VC30)
- Rattus norvegicus (Rat): Tkfc, Triokinase/FMN cyclase (Q4KLZ6)

Literature: PMID:9480905, PMID:11695920, PMID:4688871
